# AT3G07690, 6-phosphogluconate dehydrogenase-like protein (Arabidopsis thaliana)

Lipid-related gene in the LIPID MAPS Proteome Database (LMP009735). Gene ID 819960. UniProt F4JFL8.

Synonyms: MLP3.14
Catalytic Activity: sn-glycerol 3-phosphate + NAD(+) = glycerone phosphate + NADH.
Similarity: Belongs to the NAD-dependent glycerol-3-phosphate dehydrogenase family.
GO function: glycerol-3-phosphate dehydrogenase [NAD+] activity (IEA); NAD binding (IEA)
GO process: carbohydrate metabolic process (IEA); glycerol-3-phosphate catabolic process (IEA); systemic acquired resistance (IMP)
GO component: glycerol-3-phosphate dehydrogenase complex (IEA)
Domains: 6-phosphogluconate dehydrogenase, C-terminal-like; Dehydrogenase, multihelical; Glycerol-3-phosphate dehydrogenase, NAD-dependent; Glycerol-3-phosphate dehydrogenase, NAD-dependent, C-terminal; Glycerol-3-phosphate dehydrogenase, NAD-dependent, N-terminal; NAD(P)-binding domain